Pathway figure: Metabolic Instruction of Immunity
Paper: Metabolic Instruction of Immunity. Michael D. Buck, et al. Cell. ;169(4):570-586. PMC5648021, Figure 2
Candidate Homo sapiens genes, from OCR of the figure and alias matching: OPA1, MTOR, CPT1A

Caption: Immune cell function is a product of their metabolic state. Growth factor signaling, actin rearrangement, and glucose metabolism are closely intertwined. Actin-bound aldolase can be freed from the cytoskeleton downstream of growth factor signaling to mediate glycolysis. Engagement of this pathway is central to the activation and downstream effector functions of DCs, M1 macrophages, and T cells. T cells can dynamically restructure their mitochondria through processes like mitochondrial fission and fusion to signal changes in metabolism and to promote their long-term survival in the transition to memory cells.
